MNXR114618: N-acetyllactosaminide 3-alpha-galactosyltransferase

Reaction: UDP + iGb3-Cer = Lactosylceramide + UDP-D-galactose
Not balanced or not checked.
Compounds:
- UDP (MNXM1102130; keggG:G10619)
- iGb3-Cer (MNXM1107247; keggG:G00403)
- Lactosylceramide (MNXM732117; keggG:G00092)
- UDP-D-galactose (MNXM741191; keggG:G10609)
EC numbers: 2.4.1.87 (N-acetyllactosaminide 3-alpha-galactosyltransferase)

The same reaction in each source database:
- KEGG R11320: UDP-D-galactose + Lactosylceramide <=> UDP + iGb3-Cer
